Organism: Homo sapiens
Source: CollecTRI
Content: signed transcription factor to target gene interactions collected from curated and text-mined resources

Targets with no sign in the literature, counted as activated by default (83):
- COL1A2 (collagen type I alpha 2 chain): ExTRI; PMID 10918613
- KRT8 (keratin 8): ExTRI; PMID 21526452
- BCLAF1 (BCL2 associated transcription factor 1): ExTRI; PMID 21454709
- S100A4 (S100 calcium binding protein A4): ExTRI; PMID 17143014
- PCSK9 (proprotein convertase subtilisin/kexin type 9): ExTRI; PMID 22288532
- KLRK1 (killer cell lectin like receptor K1): ExTRI; PMID 23235109
- MMP13 (matrix metallopeptidase 13): ExTRI; PMID 20870727
- MAPK8 (mitogen-activated protein kinase 8): ExTRI; PMID 20813260
- TADA3 (transcriptional adaptor 3): ExTRI; PMID 11707411
- KRT16 (keratin 16): ExTRI; PMID 21526452
- CSF2 (colony stimulating factor 2): ExTRI; PMID 11395507, 20439113
- TNF (tumor necrosis factor): ExTRI; PMID 16547255, 17532302
- IL6 (interleukin 6): ExTRI; PMID 10542243, 11923478, 24513290
- FTH1 (ferritin heavy chain 1): ExTRI; PMID 24750026
- ORC2 (origin recognition complex subunit 2): ExTRI; PMID 15507644
- PLAU (plasminogen activator, urokinase): ExTRI; PMID 23340304
- BTK (Bruton tyrosine kinase): ExTRI; PMID 19949111
- DIO1 (iodothyronine deiodinase 1): ExTRI; PMID 17344214
- HSPA5 (heat shock protein family A (Hsp70) member 5): ExTRI; PMID 15899857, 21221131
- IGFBP7 (insulin like growth factor binding protein 7): ExTRI; PMID 16407318
- PPP2R5C (protein phosphatase 2 regulatory subunit B'gamma): ExTRI; PMID 22354990
- CREBBP (CREB binding lysine acetyltransferase): ExTRI; PMID 11006273, 11747826, 12748286, 14966289, 15507644, 17720252, 21632823
- CCNA2 (cyclin A2): ExTRI; PMID 14563639
- IL4 (interleukin 4): ExTRI; PMID 11842291, 18819102
- GRIP1 (glutamate receptor interacting protein 1): ExTRI; PMID 14966289
- OGA (O-GlcNAcase): ExTRI; PMID 11395507, 17360565, 21526452
- CCNE1 (cyclin E1): ExTRI; PMID 12414652
- DRD2 (dopamine receptor D2): ExTRI; PMID 22375010
- SIK2 (salt inducible kinase 2): ExTRI; PMID 21084751
- AGT (angiotensinogen): ExTRI; PMID 11923478
- IL2 (interleukin 2): ExTRI; PMID 11313336
- VEGFA (vascular endothelial growth factor A): ExTRI; PMID 22992725
- GCM1 (GCM transcription factor 1): ExTRI; PMID 22174410
- CCND1 (cyclin D1): ExTRI; PMID 15870300
- MSH6 (mutS homolog 6): ExTRI; PMID 14966289
- PTGS2 (prostaglandin-endoperoxide synthase 2): ExTRI; PMID 17395887
- TH (tyrosine hydroxylase): ExTRI; PMID 23609452
- BGLAP (bone gamma-carboxyglutamate protein): ExTRI; PMID 12697832
- INS (insulin): ExTRI; PMID 15166251
- IL5 (interleukin 5): ExTRI; PMID 15271374, 16922677
- PLA2G4A (phospholipase A2 group IVA): ExTRI; PMID 21702012
- CFTR (CF transmembrane conductance regulator): ExTRI; PMID 10075672
- NPR1 (natriuretic peptide receptor 1): ExTRI; PMID 24714214
- ALAS2 (5'-aminolevulinate synthase 2): ExTRI; PMID 16904069
- IL1B (interleukin 1 beta): ExTRI; PMID 11395507
- CDKN1B (cyclin dependent kinase inhibitor 1B): ExTRI; PMID 22867947
- HBB (hemoglobin subunit beta): ExTRI; PMID 20068219
- JUN (Jun proto-oncogene, AP-1 transcription factor subunit): ExTRI; PMID 20950777
- ITPR1 (inositol 1,4,5-trisphosphate receptor type 1): ExTRI; PMID 20351180
- CYP24A1 (cytochrome P450 family 24 subfamily A member 1): ExTRI; PMID 15647825
- SPI1 (Spi-1 proto-oncogene): ExTRI; PMID 22446486
- MMP1 (matrix metallopeptidase 1): ExTRI; PMID 11502752, 16569638
- BIRC3 (baculoviral IAP repeat containing 3): ExTRI; PMID 22083956
- CD4 (CD4 molecule): ExTRI; PMID 15189737
- NOC3L (NOC3 like DNA replication regulator): ExTRI; PMID 18029353
- PTEN (phosphatase and tensin homolog): ExTRI; PMID 17330857
- KAT2B (lysine acetyltransferase 2B): ExTRI; PMID 11250901, 11296231, 11568182, 14510502, 16024795, 17293853, 21526452, 21651791
- VMP1 (vacuole membrane protein 1): ExTRI; PMID 22535956
- RHO (rhodopsin): ExTRI; PMID 22354990
- HAT1 (histone acetyltransferase 1): ExTRI; PMID 21526452
- NOS2 (nitric oxide synthase 2): ExTRI; PMID 14662860
- TAT (tyrosine aminotransferase): ExTRI; PMID 17360565
- KAT2A (lysine acetyltransferase 2A): ExTRI; PMID 21703227
- TAP1 (transporter 1, ATP binding cassette subfamily B member): ExTRI; PMID 17875943
- APC (APC regulator of Wnt signaling pathway): ExTRI; PMID 21651791
- IL12B (interleukin 12B): ExTRI; PMID 16518544
- WT1 (WT1 transcription factor): ExTRI; PMID 15752709
- RELA (RELA proto-oncogene, NF-kB subunit): ExTRI; PMID 11395507
- NFYA (nuclear transcription factor Y subunit alpha): ExTRI; PMID 11744689, 9632821
- TRRAP (transformation/transcription domain associated protein): ExTRI; PMID 21319192
- HMOX1 (heme oxygenase 1): ExTRI; PMID 16705163
- CARM1 (coactivator associated arginine methyltransferase 1): ExTRI; PMID 14966289
- FGFR1 (fibroblast growth factor receptor 1): ExTRI; PMID 21526452, 24513290
- APP (amyloid beta precursor protein): ExTRI; PMID 16332686
- SRC (SRC proto-oncogene, non-receptor tyrosine kinase): ExTRI; PMID 14966289
- EP400 (E1A binding protein p400): ExTRI; PMID 20133580
- PAF1 (PAF1 component of Paf1/RNA polymerase II complex): ExTRI; PMID 23502002
- COMT (catechol-O-methyltransferase): ExTRI; PMID 24096006
- SMARCA2 (SWI/SNF related BAF chromatin remodeling complex subunit ATPase 2): ExTRI; PMID 23524580
- YWHAQ (tyrosine 3-monooxygenase/tryptophan 5-monooxygenase activation protein theta): ExTRI; PMID 12501250
- CXCL8 (C-X-C motif chemokine ligand 8): ExTRI; PMID 19307749, 19411311
- GSK3B (glycogen synthase kinase 3 beta): ExTRI; PMID 21441955
- CDKN1A (cyclin dependent kinase inhibitor 1A): ExTRI; PMID 12609999, 20123734, 22713239

Transcription factor: KAT7 (lysine acetyltransferase 7)
